Complex: Stargazin-Glu2A-mu3 complex
Species: Homo sapiens
Database: CORUM
Functions: regulation of AMPA receptor activity
Purification: coimmunoprecipitation
Reference: PMID 24217640

Subunits (3):
- GRIA2 (glutamate ionotropic receptor AMPA type subunit 2): Glutamate receptor 2
- CACNG2 (calcium voltage-gated channel auxiliary subunit gamma 2): Voltage-dependent calcium channel gamma-2 subunit
- AP3M2 (adaptor related protein complex 3 subunit mu 2): AP-3 complex subunit mu-2
